Participants:
- indole-3-acetaldehyde [indol-3-ylacetaldehyde]: CHEBI:18086; formula C10H9NO, charge 0; SMILES O=CCc1c[nH]c2ccccc12
- NAD(+) [NAD(1−)]: CHEBI:57540; formula C21H26N7O14P2, charge -1; SMILES NC(=O)c1ccc[n+]([C@@H]2O[C@H](COP(=O)([O-])OP(=O)([O-])OC[C@H]3O[C@@H](n4cnc5c(N)ncnc54)[C@H](O)[C@@H]3O)[C@@H](O)[C@H]2O)c1
- H2O [water]: CHEBI:15377; formula H2O, charge 0; SMILES O
- (indol-3-yl)acetate [indole-3-acetate]: CHEBI:30854; formula C10H8NO2, charge -1; SMILES O=C([O-])Cc1c[nH]c2ccccc12
- NADH [NADH(2−)]: CHEBI:57945; formula C21H27N7O14P2, charge -2; SMILES NC(=O)C1=CN([C@@H]2O[C@H](COP(=O)([O-])OP(=O)([O-])OC[C@H]3O[C@@H](n4cnc5c(N)ncnc54)[C@H](O)[C@@H]3O)[C@@H](O)[C@H]2O)C=CC1
- 2 x H(+) [hydron]: CHEBI:15378; formula H, charge 1; SMILES [H+]
Reaction SMILES (left to right): [H]C(=O)CC1=CNC2=C1C=CC=C2.NC(=O)C1=CC=C[N+]([C@@H]2O[C@H](COP(=O)([O-])OP(=O)([O-])OC[C@H]3O[C@@H](N4C=NC5=C4N=CN=C5N)[C@H](O)[C@@H]3O)[C@@H](O)[C@H]2O)=C1.[H]O[H]>>O=C([O-])CC1=CN/C2=C\C=C/C=C\12.NC(=O)C1=CN([C@@H]2O[C@H](COP(=O)([O-])OP(=O)([O-])OC[C@H]3O[C@@H](N4C=NC5=C4N=CN=C5N)[C@H](O)[C@@H]3O)[C@@H](O)[C@H]2O)C=CC1.[H+].[H+]
Status: approved, chemically balanced.

These participants make up RHEA:30867: indole-3-acetaldehyde + NAD(+) + H2O = (indol-3-yl)acetate + NADH + 2 H(+)
Gene Ontology function: GO:0004029 aldehyde dehydrogenase (NAD+) activity
Cross-references: MetaCyc RXN-10715; MetaCyc RXN-5581; KEGG R02678
Specific form of: an aldehyde + NAD(+) + H2O = a carboxylate + NADH + 2 H(+) (RHEA:16185)
